Participants:
- 1-hexadecanoyl-2-nonadioyl-sn-glycero-3-phosphocholine [1-palmitoyl-2-azelaoyl-sn-glycero-3-phosphocholine(1−)]: CHEBI:78207; formula C33H63NO10P, charge -1; SMILES CCCCCCCCCCCCCCCC(=O)OC[C@H](COP(=O)([O-])OCC[N+](C)(C)C)OC(=O)CCCCCCCC(=O)[O-]
- N-(acetyl)-sphing-4-enine [N-acetylsphingosine]: CHEBI:46979; formula C20H39NO3, charge 0; SMILES CCCCCCCCCCCCC/C=C/[C@@H](O)[C@H](CO)NC(C)=O
- 2-nonadioyl-sn-glycero-3-phosphocholine [2-azelaoyl-sn-glycero-3-phosphocholine(1−)]: CHEBI:145780; formula C17H33NO9P, charge -1; SMILES C[N+](C)(C)CCOP(=O)([O-])OC[C@@H](CO)OC(=O)CCCCCCCC(=O)[O-]
- 1-hexadecanoyl-N-(acetyl)-sphing-4-enine [1-O-palmitoyl-N-acetylsphingosine]: CHEBI:76077; formula C36H69NO4, charge 0; SMILES CCCCCCCCCCCCC/C=C/[C@@H](O)[C@H](COC(=O)CCCCCCCCCCCCCCC)NC(C)=O
Reaction SMILES (left to right): CCCCCCCCCCCCCCCC(=O)OC[C@H](COP(=O)([O-])OCC[N+](C)(C)C)OC(=O)CCCCCCCC(=O)[O-].CCCCCCCCCCCCC/C=C/[C@@H](O)[C@H](CO)NC(C)=O>>C[N+](C)(C)CCOP(=O)([O-])OC[C@@H](CO)OC(=O)CCCCCCCC(=O)[O-].CCCCCCCCCCCCC/C=C/[C@@H](O)[C@H](COC(=O)CCCCCCCCCCCCCCC)NC(C)=O
Status: approved, chemically balanced.

Enzymes curated in Swiss-Prot (5 proteins, 5 organisms):
- Mus musculus (Mouse): Pla2g15, Lysosomal phospholipase A and acyltransferase (Q8VEB4; physiological direction left-to-right; experimental; PMID:27993948)
- Bos taurus (Bovine): PLA2G15, Lysosomal phospholipase A and acyltransferase (Q8WMP9; physiological direction left-to-right; by similarity)
- Canis lupus familiaris (Dog) (Canis familiaris): PLA2G15, Lysosomal phospholipase A and acyltransferase (Q6XPZ3; physiological direction left-to-right; by similarity)
- Homo sapiens (Human): PLA2G15, Lysosomal phospholipase A and acyltransferase (Q8NCC3; physiological direction left-to-right; by similarity)
- Rattus norvegicus (Rat): Pla2g15, Lysosomal phospholipase A and acyltransferase (Q675A5; physiological direction left-to-right; by similarity)

Literature: PMID:27993948

These participants make up RHEA:62472: 1-hexadecanoyl-2-nonadioyl-sn-glycero-3-phosphocholine + N-(acetyl)-sphing-4-enine = 2-nonadioyl-sn-glycero-3-phosphocholine + 1-hexadecanoyl-N-(acetyl)-sphing-4-enine
